A compound

Properties
  Formula: C19H30OS
  Exact mass: 306.2017
  Mol weight: 306.51

Classification
  Prodrugs [br08324.html]

This compound is Epitiostanol.
KEGG compound C12694

Comment
  Same as: D01265

Cross-references
  CAS: 2363-58-8
  PubChem: 583084
